Curated chemical-gene interactions, Comparative Toxicogenomics Database
Organism: Rattus norvegicus

Effects on cell and tissue processes:
- [Copper Sulfate affects regulation of metabolic process] which results in decreased abundance of the compound, in Feces (PMID 32027963)

Compound: 7 alpha-hydroxy-3-oxo-4-cholestenoic acid (MeSH C056891)
